Other reactions (part 36 of 36)

ModelSEED model template for mycobacteria. Each reaction is followed by the functional roles that bring it into a model.

NADH + H+ + GDP-4-dehydro-3,6-dideoxymannose <=> NAD + GDP-L-colitose (rxn37385; gapfilling)
UDP-glucose + Oleanoic acid 3-O-glucuronide <=> UDP + oleanolate 3-beta-D-glucuronoside-28-glucoside (rxn37387; gapfilling)
UDP-glucose + oleanolate 3-beta-D-glucuronoside-(3,1)-galactoside <=> UDP + oleanolate 3-beta-D-glucuronoside-(3,1)-galactoside-28-glucoside (rxn37388; gapfilling)
UDP-glucose + oleanolate-3-beta-D-glucuronoside-(3,1)-galactoside-(4,1)-glucoside <=> UDP + oleanolate-3-beta-D-glucuronoside-(3,1)-galactoside-(4,1)-glucoside-28-glucoside (rxn37389; gapfilling)
UDP-glucose + oleanolate 3-beta-D-glucuronoside-(3,1)-galactoside-28-glucoside <=> UDP + H+ + oleanolate-3-beta-D-glucuronoside-(3,1)-galactoside-(4,1)-glucoside-28-glucoside (rxn37390; gapfilling)
UDP-glucose + oleanolate 3-beta-D-glucuronoside-(3,1)-galactoside <=> UDP + H+ + oleanolate-3-beta-D-glucuronoside-(3,1)-galactoside-(4,1)-glucoside (rxn37391; gapfilling)
UDP-glucose + (3-beta,4-alpha)-3,23-Dihydroxyolean-12-en-28-oic acid <=> UDP + H+ + 3-Glc-hederagenin (rxn37397; gapfilling)
UDP-glucose + (3-beta,4-alpha)-3,23-Dihydroxyolean-12-en-28-oic acid <=> UDP + 28-Glc-hederagenin (rxn37398; gapfilling)
NADPH + O2 + H+ + phenazine-1-carboxylic acid => H2O + NADP + 1-phenazinecarboxylic acid, 2-hydroxy (rxn37404; gapfilling)
NADH + O2 + H+ + phenazine-1-carboxylic acid => H2O + NAD + 1-phenazinecarboxylic acid, 2-hydroxy (rxn37405; gapfilling)
UDP-glucose + Trichloroethanol <=> UDP + H+ + trichloroethanol glucoside (rxn37407; gapfilling)
NADPH + O2 + H+ + 2-methylbutyronitrile => H2O + NADP + (2R)-2-Hydroxy-2-methylbutanenitrile (rxn37423; gapfilling)
NADH + O2 + H+ + Linoleate => H2O + NAD + Vernolic acid (rxn37426; gapfilling)
UDP-glucose + 4-Amino-2,6-dinitrotoluene => UDP + H+ + 4-ADNT glucoside (rxn37430; gapfilling)
UDP-glucose + galactosyl-glucosyl-(heptosyl)3-Kdo2-lipid A-bisphosphate <=> UDP + H+ + galactosyl-(glucosyl)2-(heptosyl)3-Kdo2-lipid A-bisphosphate (rxn37437; gapfilling)
UDP-glucose + galactosyl-(glucosyl)2-(heptosyl)3-Kdo2-lipid A-bisphosphate <=> UDP + H+ + galactosyl-(glucosyl)3-(heptosyl)3-Kdo2-lipid A-bisphosphate (rxn37438; gapfilling)
H2O + D-fructose-1-phosphate <=> Phosphate + beta-D-Fructose (rxn37439; gapfilling)
Glycerol-3-phosphate + Ubiquinone-9 => Glycerone-phosphate + ubiquinol(9) (rxn37440; gapfilling)
Glycerol-3-phosphate + Ubidecarenone => Glycerone-phosphate + ubiquinol(10) (rxn37441; gapfilling)
Glycerol-3-phosphate + Vitamin K1 => Glycerone-phosphate + Phytonadiol (rxn37445; gapfilling)
NADPH + O2 + H+ + 4,4-Dimethyl-5alpha-cholesta-8-en-3beta-ol => H2O + NADP + 4alpha-hydroxymethyl-4beta-methyl-5alpha-cholesta-8-en-3beta-ol (rxn37461; gapfilling)
NADH + O2 + H+ + 4,4-Dimethyl-5alpha-cholesta-8-en-3beta-ol => H2O + NAD + 4alpha-hydroxymethyl-4beta-methyl-5alpha-cholesta-8-en-3beta-ol (rxn37462; gapfilling)
NADPH + O2 + H+ + 4alpha-hydroxymethyl-4beta-methyl-5alpha-cholesta-8-en-3beta-ol => 2 H2O + NADP + 4alpha-formyl-4beta-methyl-5alpha-cholesta-8-en-3beta-ol (rxn37467; gapfilling)
NADH + O2 + H+ + 4alpha-hydroxymethyl-4beta-methyl-5alpha-cholesta-8-en-3beta-ol => 2 H2O + NAD + 4alpha-formyl-4beta-methyl-5alpha-cholesta-8-en-3beta-ol (rxn37468; gapfilling)
NADPH + O2 + 4alpha-formyl-4beta-methyl-5alpha-cholesta-8-en-3beta-ol => H2O + NADP + 4alpha-carboxy-4beta-methyl-5alpha-cholesta-8-en-3beta-ol (rxn37473; gapfilling)
NADH + O2 + 4alpha-formyl-4beta-methyl-5alpha-cholesta-8-en-3beta-ol => H2O + NAD + 4alpha-carboxy-4beta-methyl-5alpha-cholesta-8-en-3beta-ol (rxn37474; gapfilling)
NADP + 4alpha-carboxy-4beta-methyl-5alpha-cholesta-8-en-3beta-ol => NADPH + CO2 + 4alpha-methyl-5alpha-cholesta-8-en-3-one (rxn37479; gapfilling)
NAD + 4alpha-carboxy-4beta-methyl-5alpha-cholesta-8-en-3beta-ol => NADH + CO2 + 4alpha-methyl-5alpha-cholesta-8-en-3-one (rxn37480; gapfilling)
NADPH + O2 + H+ + 4alpha-methyl-cholesta-8-enol => H2O + NADP + 4alpha-hydroxymethyl-5alpha-cholesta-8-en-3beta-ol (rxn37481; gapfilling)
NADH + O2 + H+ + 4alpha-methyl-cholesta-8-enol => H2O + NAD + 4alpha-hydroxymethyl-5alpha-cholesta-8-en-3beta-ol (rxn37482; gapfilling)
NADPH + O2 + H+ + 4alpha-hydroxymethyl-5alpha-cholesta-8-en-3beta-ol => 2 H2O + NADP + 4alpha-formyl-5alpha-cholesta-8-en-3beta-ol (rxn37487; gapfilling)
NADH + O2 + H+ + 4alpha-hydroxymethyl-5alpha-cholesta-8-en-3beta-ol => 2 H2O + NAD + 4alpha-formyl-5alpha-cholesta-8-en-3beta-ol (rxn37488; gapfilling)
NADPH + O2 + 4alpha-formyl-5alpha-cholesta-8-en-3beta-ol => H2O + NADP + 4alpha-carboxy-5alpha-cholesta-8-en-3beta-ol (rxn37493; gapfilling)
NADH + O2 + 4alpha-formyl-5alpha-cholesta-8-en-3beta-ol => H2O + NAD + 4alpha-carboxy-5alpha-cholesta-8-en-3beta-ol (rxn37494; gapfilling)
NADP + 4alpha-carboxy-5alpha-cholesta-8-en-3beta-ol => NADPH + CO2 + 5alpha-cholesta-8-en-3-one (rxn37499; gapfilling)
NAD + 4alpha-carboxy-5alpha-cholesta-8-en-3beta-ol => NADH + CO2 + 5alpha-cholesta-8-en-3-one (rxn37500; gapfilling)
NADPH + O2 + H+ + 5alpha-Cholesta-7,24-dien-3beta-ol => 2 H2O + NADP + 7-Dehydrodesmosterol (rxn37501; gapfilling)
NADH + O2 + H+ + 5alpha-Cholesta-7,24-dien-3beta-ol => 2 H2O + NAD + 7-Dehydrodesmosterol (rxn37502; gapfilling)
NADH + O2 + H+ + 4alpha-hydroxymethyl-4beta-methyl-5alpha-cholesta-8,24-dien-3beta-ol => 2 H2O + NAD + 4alpha-formyl-4beta-methyl-5alpha-cholesta-8,24-dien-3beta-ol (rxn37510; gapfilling)
NADH + O2 + 4alpha-formyl-4beta-methyl-5alpha-cholesta-8,24-dien-3beta-ol => H2O + NAD + 4alpha-Methylzymosterol-4-carboxylate (rxn37515; gapfilling)
NADH + O2 + H+ + 4-methylzymosterol => H2O + NAD + 4alpha-hydroxymethyl-5alpha-cholesta-8,24-dien-3beta-ol (rxn37522; gapfilling)
NADH + O2 + H+ + 4alpha-hydroxymethyl-5alpha-cholesta-8,24-dien-3beta-ol => 2 H2O + NAD + 4alpha-formyl-5alpha-cholesta-8,24-dien-3beta-ol (rxn37527; gapfilling)
NADH + O2 + 4alpha-formyl-5alpha-cholesta-8,24-dien-3beta-ol => H2O + NAD + 4alpha-carboxy-5alpha-cholesta-8,24-dien-3beta-ol (rxn37532; gapfilling)
UDP-glucose + 5-methylthiopentylhydroximate => UDP + 4-Methylthiobutyl-desulfoglucosinolate (rxn37539; gapfilling)
UDP-glucose + 6-methylthiohexylhydroximate => UDP + 5-methylthiopentyldesulfoglucosinolate (rxn37540; gapfilling)
UDP-glucose + 7-methylthioheptylhydroximate => UDP + 6-methylthiohexyldesulfoglucosinolate (rxn37541; gapfilling)
UDP-glucose + 8-methylthiooctylhydroximate => UDP + 7-methylthioheptyldesulfoglucosinolate (rxn37542; gapfilling)
UDP-glucose + 9-methylthiononylhydroximate => UDP + 8-methylthiooctyldesulfoglucosinolate (rxn37543; gapfilling)
Shikimate + Vitamin K1 => 3-Dehydroshikimate + Phytonadiol (rxn37547; gapfilling)
Shikimate + p-Benzosemiquinone => H+ + Quinol + 3-Dehydroshikimate (rxn37548; gapfilling)
Shikimate + 2-Demethylmenaquinone 8 => 3-Dehydroshikimate + 2-Demethylmenaquinol 8 (rxn37549; gapfilling)
Shikimate + Ubiquinone-8 => 3-Dehydroshikimate + Ubiquinol-8 (rxn37551; gapfilling)
Shikimate + Ubiquinone-9 => 3-Dehydroshikimate + ubiquinol(9) (rxn37552; gapfilling)
Shikimate + Ubidecarenone => 3-Dehydroshikimate + ubiquinol(10) (rxn37553; gapfilling)
Succinate + Ubiquinone-9 <=> Fumarate + ubiquinol(9) (rxn37562; gapfilling)
Succinate + Ubidecarenone <=> Fumarate + ubiquinol(10) (rxn37563; gapfilling)
H2O + glycerol tripalmitate <=> H+ + Palmitate + 1,2-dipalmitoylglycerol (rxn37572; gapfilling)
t-butyl hydroperoxide + Red-Thioredoxin <=> H2O + n-Butanol + Ox-Thioredoxin (rxn37576; gapfilling)
ubiquinol(9) + 2 Cytochromes-C-Oxidized <=> 2 H+ + Ubiquinone-9 + 2 Cytochromes-C-Reduced (rxn37579; gapfilling)
2 H+ + Ubiquinone-8 + 2 Cytochromes-C-Reduced => 2 Cytochromes-C-Oxidized + ubiquinol(8) (rxn37580; gapfilling)
S-Dihydroorotate + Ubiquinone-8 => Orotate + ubiquinol(8) (rxn37588; gapfilling)
D-Lactate + Ubiquinone-8 => Pyruvate + ubiquinol(8) (rxn37594; gapfilling)
L-Malate + Ubiquinone-8 => Oxaloacetate + ubiquinol(8) (rxn37603; gapfilling)
NADH + H+ + Ubiquinone-8 => NAD + ubiquinol(8) (rxn37604; gapfilling)
Isopentenyldiphosphate + Farnesylfarnesylgeraniol => PPi + Solanesyl diphosphate (rxn37610; gapfilling)
9,9'-Di-cis-zeta-carotene + Ubiquinone-8 => 7,9,9'-tricis-Neurosporene + ubiquinol(8) (rxn37618; gapfilling)
Ubiquinone-8 + 7,9,9'-tricis-Neurosporene => 7,9,7',9'-Tetra-cis-lycopene + ubiquinol(8) (rxn37620; gapfilling)
NADPH + H+ + 3-oxo-docosapentaenoyl-CoA <=> NADP + 3-hydroxy-docosapentaenoyl-CoA (rxn37627; gapfilling)
NADH + H+ + 3-oxo-docosapentaenoyl-CoA <=> NAD + 3-hydroxy-docosapentaenoyl-CoA (rxn37628; gapfilling)
ubiquinol(9) + Oxidized-Ferroproteins <=> 2 H+ + Ubiquinone-9 + Reduced-Ferroproteins (rxn37629; gapfilling)
2 H+ + Ubiquinone-8 + Reduced-Ferroproteins => Oxidized-Ferroproteins + ubiquinol(8) (rxn37630; gapfilling)
Glycerol-3-phosphate + Ubiquinone-8 => Glycerone-phosphate + ubiquinol(8) (rxn37634; gapfilling)
Succinate + Ubiquinone-8 => Fumarate + ubiquinol(8) (rxn37641; gapfilling)
Ubiquinol-8 + 2 Cytochromes-C-Oxidized <=> 2 H+ + Ubiquinone-8 + 2 Cytochromes-C-Reduced (rxn37650; gapfilling)
NAD + Cis-vaccenoyl-ACPs <=> NADH + H+ + a cis-vaccen-2-enoyl-[acp] (rxn37651; gapfilling)
NAD + BCAA-dehydrogenase-DH-lipoyl <=> NADH + H+ + Oxo-glutarate-dehydrogenase-lipoyl (rxn37652; gapfilling)
NAD + BCAA-dehydrogenase-DH-lipoyl <=> NADH + H+ + Pyruvate-dehydrogenase-lipoate (rxn37653; gapfilling)
Glucose-1-phosphate + UDP-D-galactopyranose => UDP-glucose + D-Galactose 1-phosphate (rxn37681; gapfilling)
Pyruvate + L-Methionine <=> L-Alanine + 4-methylthio 2-oxobutyrate (rxn37695; gapfilling)
1-(9Z-octadecenoyl)-2-hexadecanoyl-3-O-beta-D-galactosyl-sn-glycerol + UDP-D-galactopyranose => UDP + H+ + 1-18:1-2-16:0-digalactosyldiacylglycerol (rxn37715; gapfilling)
1-(9Z,12Z-octadecadienoyl)-2-hexadecanoyl-3-O-beta-D-galactosyl-sn-glycerol + UDP-D-galactopyranose => UDP + H+ + 1-18:2-2-16:0-digalactosyldiacylglycerol (rxn37716; gapfilling)
1-(9Z,12Z,15Z-octadecatrienoyl)-2-hexadecanoyl-3-O-beta-D-galactosyl-sn-glycerol + UDP-D-galactopyranose => UDP + H+ + 1-18:3-2-16:0-digalactosyldiacylglycerol (rxn37717; gapfilling)
H2O + eicosapentaenoyl CoA => CoA + H+ + Eicosapentaenoic acid (rxn37727; gapfilling)
ETF-Oxidized + Short-Chain-234-Saturated-acyl-CoAs <=> ETF-Reduced + Short-Chain-Trans-23-Dehydroacyl-CoA (rxn37728; gapfilling)
UDP + H+ + 3-O-beta-D-glucosyl-daphnetin => UDP-GLUCOSE + 7,8-Dihydroxy-2H-1-benzopyran-2-one (rxn37729; gapfilling)
NH3 + H2O2 + alpha-Tolualdehyde => 2 H2O + H+ + (Z)-Phenylacetaldehyde oxime (rxn37732; gapfilling)
2 NADPH + 2 O2 + 2 L-Arginine + 2 H+ => 2 H2O + 2 NADP + 2 L-hydroxyarginine (rxn37733; gapfilling)
NADPH + 2 O2 + 2 L-hydroxyarginine => 2 H2O + NADP + H+ + 2 Citrulline + 2 NO (rxn37734; gapfilling)
H2O + Taxiphyllin <=> HCN + beta-D-Glucose + p-Hydroxybenzaldehyde (rxn37735; gapfilling)
Decanoyl-CoA + ETF-Oxidized <=> (2E)-Decenoyl-CoA + ETF-Reduced (rxn37738; gapfilling)
H+ + Acceptor + carlactone carboxylate <=> Donor-H2 + (+)-5-deoxystrigol (rxn37743; gapfilling)
H2O + 4-hydroxy-2-nonenal-glutathione conjugate => L-Glutamate + 4-hydroxy-2-nonenal-[Cys-Gly] conjugate (rxn37745; gapfilling)
H2O + 4-hydroxy-2-nonenal-[Cys-Gly] conjugate => Glycine + 4-hydroxy-2-nonenal-[L-Cys] conjugate (rxn37746; gapfilling)
3 O2 + 2 H+ + 4-methylzymosterol + 3 NADH-P-OR-NOP <=> 4 H2O + 4alpha-carboxy-5alpha-cholesta-8,24-dien-3beta-ol + 3 NAD-P-OR-NOP (rxn37748; gapfilling)
3 NADPH + 3 O2 + 2 H+ + 4-methylzymosterol => 4 H2O + 3 NADP + 4alpha-carboxy-5alpha-cholesta-8,24-dien-3beta-ol (rxn37749; gapfilling)
3 NADH + 3 O2 + 2 H+ + 4-methylzymosterol => 4 H2O + 3 NAD + 4alpha-carboxy-5alpha-cholesta-8,24-dien-3beta-ol (rxn37750; gapfilling)
3 O2 + 2 H+ + 4alpha-methyl-cholesta-8-enol + 3 NADH-P-OR-NOP <=> 4 H2O + 4alpha-carboxy-5alpha-cholesta-8-en-3beta-ol + 3 NAD-P-OR-NOP (rxn37751; gapfilling)
3 NADPH + 3 O2 + 2 H+ + 4alpha-methyl-cholesta-8-enol => 4 H2O + 3 NADP + 4alpha-carboxy-5alpha-cholesta-8-en-3beta-ol (rxn37752; gapfilling)
3 NADH + 3 O2 + 2 H+ + 4alpha-methyl-cholesta-8-enol => 4 H2O + 3 NAD + 4alpha-carboxy-5alpha-cholesta-8-en-3beta-ol (rxn37753; gapfilling)
3 O2 + 2 H+ + 4,4-Dimethyl-5alpha-cholesta-8-en-3beta-ol + 3 NADH-P-OR-NOP <=> 4 H2O + 4alpha-carboxy-4beta-methyl-5alpha-cholesta-8-en-3beta-ol + 3 NAD-P-OR-NOP (rxn37754; gapfilling)
3 NADPH + 3 O2 + 2 H+ + 4,4-Dimethyl-5alpha-cholesta-8-en-3beta-ol => 4 H2O + 3 NADP + 4alpha-carboxy-4beta-methyl-5alpha-cholesta-8-en-3beta-ol (rxn37755; gapfilling)
3 NADH + 3 O2 + 2 H+ + 4,4-Dimethyl-5alpha-cholesta-8-en-3beta-ol => 4 H2O + 3 NAD + 4alpha-carboxy-4beta-methyl-5alpha-cholesta-8-en-3beta-ol (rxn37756; gapfilling)
D-glucose-6-phosphate <=> beta-D-Fructose 6-phosphate (rxn37760; gapfilling)
O2 + 1-docosanol => H2O2 + docosanal (rxn37769; gapfilling)
O2 + 1-Triacontanol => H2O2 + triacontanal (rxn37775; gapfilling)
Ubiquinol-8 + Oxidized-Ferroproteins <=> 2 H+ + Ubiquinone-8 + Reduced-Ferroproteins (rxn37784; gapfilling)
NADPH + O2 + H+ + Linoleate => H2O + NADP + (+)-vernolate (rxn37801; gapfilling)
NADH + O2 + H+ + Linoleate => H2O + NAD + (+)-vernolate (rxn37802; gapfilling)
2 GSH + H+ + Arsenate <=> H2O + Oxidized glutathione + Arsenite (rxn37810; gapfilling)
99-DI-CIS-ZETA-CAROTENE => 2 H+ + 799-TRI-CIS-NEUROSPORENE (rxn37819; gapfilling)
799-TRI-CIS-NEUROSPORENE => 2 H+ + 7997-TETRA-CIS-LYCOPENE (rxn37820; gapfilling)
Nonacosane => 1-nonacosanol (rxn37834; gapfilling)
Tritriacontane => 1-tritriacontanol (rxn37839; gapfilling)
26-hydroxyhexacosanoate => hexacosanoate (rxn37842; gapfilling)
H+ + tetradecanal <=> CO + Tridecane (rxn37844; gapfilling)
Docosanoate => 22-Hydroxydocosanoate (rxn37845; gapfilling)
H+ + docosanal <=> CO + heneicosane (rxn37846; gapfilling)
H+ + eicosanal <=> CO + n-nonadecane (rxn37847; gapfilling)
UDP + H+ + 1,2-(9Z,12Z-octadecadienoyl)-3-O-[alpha-D-galactosyl-(1->6)-O-beta-D-galactosyl]-sn-glycerol => UDP-galactose + 1,2-(9Z,12Z-octadecadienoyl)-3-O-beta-D-galactosyl-sn-glycerol (rxn37848; gapfilling)
UDP + H+ + 1-(9Z,12Z-octadecenoyl)-2-(9Z,12Z,15Z-octadecatrienoyl)-3-O-[alpha-D-galactosyl-(1->6)-O-beta-D-galactosyl]-sn-glycerol => UDP-galactose + 1-(9Z,12Z-octadecadienoyl)-2-(9Z,12Z,15Z-octadecatrienoyl)-3-O-beta-D-galactosyl-sn-glycerol (rxn37849; gapfilling)
UDP + H+ + 1-18:3-2-18:2-digalactosyldiacylglycerol => UDP-galactose + 1-18:3-2-18:2-monogalactosyldiacylglycerol (rxn37850; gapfilling)
UDP + H+ + 1,2-(9Z,12Z,15Z-octadecatrienoyl)-3-O-[alpha-D-galactosyl-(1->6)-O-beta-D-galactosyl]-sn-glycerol => UDP-galactose + 1,2-(9Z,12Z,15Z-octadecatrienoyl)-3-O-beta-D-galactosyl-sn-glycerol (rxn37851; gapfilling)
L-Serine + 1-(9Z,12Z-octadecadienoyl)-2-(9Z,12Z,15Z-octadecatrienoyl)-sn-glycero-3-phosphoethanolamine <=> Aminoethanol + 1-(9Z,12Z-octadecadienoyl)-2-(9Z,12Z,15Z-octadecatrienoyl)-sn-glycero-3-phosphoserine (rxn37852; gapfilling)
L-Serine + 1-22:0-2-18:2-phosphatidylethanolamine <=> Aminoethanol + 1-22:0-2-18:2-phosphatidylserine (rxn37853; gapfilling)
NADPH + 3 H+ + Myristoyl-CoA <=> NADP + CoA + 1-tetradecanol (rxn37854; gapfilling)
H2O + NADP + Salicylaldehyde <=> NADPH + 2 H+ + SALC (rxn37855; gapfilling)
Lecithin + Sterols <=> Steryl-Esters + 1-Acylglycero-Phosphocholines (rxn37914; gapfilling)
CMP-N-acetylneuraminate + D-Galactosyl-1,4-N-acetyl-beta-D-glucosaminyl-1,3-beta-D-galactosyl- 1,4-beta-D-glucosylceramide <=> CMP + H+ + ACETYLNEURAMINYL-23-BETA-D-GALACTOSYL-ET (rxn37931; gapfilling)
H2O + NADP + Heptanal => NADPH + 10 H+ + Benzoate (rxn38035; gapfilling)
H2O + NAD + Heptanal => NADH + 10 H+ + Benzoate (rxn38036; gapfilling)
beta-D-Galactosyl-R + GUANOSINE_DIPHOSPHATE_FUCOSE <=> GDP + H+ + alpha-L-Fucosyl-(1->2)-D-galactosyl-R (rxn38108; gapfilling)
H2O + Lecithin <=> 2-Acylglycero-Phosphocholines + Carboxylates (rxn38261; gapfilling)
H2O + Long-linear-glucans <=> 2 Short-glucans (rxn38364; gapfilling)
O2 + 2 L-Ascorbate => 2 H2O + 2 Ascorbate radical (rxn38371; gapfilling)
O2 + H+ + 4beta-Hydroxymethyl-4alpha-methyl-5alpha-cholest-7-en-3beta-ol + NADH-P-OR-NOP <=> 2 H2O + 3beta-Hydroxy-4beta-methyl-5alpha-cholest-7-ene-4alpha-carbaldehyde + NAD-P-OR-NOP (rxn38403; gapfilling)
NADP + 2 H+ + 3-oxo-petroselinoyl-ACPs <=> NADPH + R-3-hydroxypetroselinoyl-ACPs (rxn38495; gapfilling)
L-Cysteine + Sulfur-Carrier-Proteins-ThiI <=> L-Alanine + Sulfurylated-ThiI (rxn38508; gapfilling)
Malonyl-acyl-carrierprotein- + arachidoyl-CoA <=> CoA + CO2 + 3-oxo-behenoyl-ACPs (rxn38629; gapfilling)
Pyridoxal phosphate + L-Glutamate => L-Glutamine + Glycerone-phosphate + D-Ribulose5-phosphate (rxn38690; gapfilling)
GTP + Thiamin => GDP + TPP (rxn38700; gapfilling)
Nicotinamide + 2-carboxylate-4-methyl-5-beta-(ethyl adenosine 5-diphosphate) thiazole => NAD + Glycine + L-Cysteine (rxn38703; gapfilling)
O2 + Supraene + Donor-H2 <=> H2O + Squalene 2,3-oxide + Acceptor (rxn38712; gapfilling)
S-Adenosyl-L-methionine + tRNA-Holder <=> S-Adenosyl-homocysteine + tRNAs-with-N7-methyl-guanine (rxn38815; gapfilling)
NADPH + (E)-4-hydroxy-3-methylbut 2-en-1-yl diphosphate => H2O + NADP + 2 H+ + Isopentenyldiphosphate (rxn38843; gapfilling)
NADH + (E)-4-hydroxy-3-methylbut 2-en-1-yl diphosphate => H2O + NAD + 2 H+ + Isopentenyldiphosphate (rxn38844; gapfilling)
Pyruvate + Menaquinol 8 => L-Lactate + VITAMIN_K_2 (rxn38846; gapfilling)
L-Lactate + Ubiquinone-8 => Pyruvate + ubiquinol(8) (rxn38847; gapfilling)
ADP + Bisdiphospho-myo-inositol-polyphosphates => ATP + 2 H+ + 5-PP-InsP5 (rxn38852; gapfilling)
H2O + dATP => PPi + 2 H+ + cAMP (rxn38856; gapfilling)
H2O + dGTP => PPi + 2 H+ + cGMP (rxn38857; gapfilling)
L-Serine + 2-Oxobutyrate => H2O + H+ + N-Acetyl-L-glutamate (rxn38863; gapfilling)
L-Threonine + D-Lactate => H2O + 3 H+ + N-Acetyl-L-glutamate (rxn38864; gapfilling)
L-Lactate + L-Threonine => H2O + 3 H+ + N-Acetyl-L-glutamate (rxn38865; gapfilling)
Pyruvate + L-Threonine => H2O + H+ + N-Acetyl-L-glutamate (rxn38866; gapfilling)
dGTP + Deoxycytidine <=> ADP + H+ + dCMP (rxn38867; gapfilling)
ATP + Deoxycytidine => H+ + dCMP + dGDP (rxn38868; gapfilling)
S-Dihydroorotate + beta-Tocopherol <=> 2 H+ + Orotate + 2,3-Dimethyl-5-phytylquinol (rxn38869; gapfilling)
S-Dihydroorotate + coenzyme-Q7 => Orotate + ubiquinol(7) (rxn38870; gapfilling)
S-Dihydroorotate + delta-Tocopherol <=> 2 H+ + Orotate + 2-Methyl-6-phytylquinol (rxn38872; gapfilling)
S-Dihydroorotate + gamma-Tocopherol <=> 2 H+ + Orotate + 2,3-Dimethyl-5-phytylquinol (rxn38873; gapfilling)
S-Dihydroorotate + Ubiquinone-6 => Orotate + QH2 (rxn38874; gapfilling)
ATP + L-Glutamate + Tetrahydrofolyl-[Glu](2) => ADP + Phosphate + H+ + tetrahydropteroyl tri-L-glutamate (rxn38875; gapfilling)
beta-D-Glucose + coenzyme-Q7 => Gluconolactone + ubiquinol(7) (rxn38876; gapfilling)
beta-D-Glucose + Ubiquinone-6 => Gluconolactone + QH2 (rxn38877; gapfilling)
beta-D-Glucose + Ubiquinone-8 => Gluconolactone + ubiquinol(8) (rxn38878; gapfilling)
ATP + alpha-D-Galactose => ADP + H+ + D-Hexose 6-phosphate (rxn38879; gapfilling)
ATP + D-Galactose => ADP + H+ + D-Hexose 6-phosphate (rxn38880; gapfilling)
ATP + D-Glucose => ADP + H+ + D-Hexose 6-phosphate (rxn38881; gapfilling)
ATP + D-Fructose => ADP + H+ + D-Hexose 6-phosphate (rxn38882; gapfilling)
ATP + beta D-Galactose => ADP + H+ + D-Hexose 6-phosphate (rxn38883; gapfilling)
ATP + MANNOSE => ADP + H+ + D-Hexose 6-phosphate (rxn38884; gapfilling)
H2O + O2 + L-Alanine => NH3 + Pyruvate + H2O2 (rxn38886; gapfilling)
L-Lactate + beta-Tocopherol <=> Pyruvate + 2 H+ + 2,3-Dimethyl-5-phytylquinol (rxn38891; gapfilling)
L-Lactate + coenzyme-Q7 <=> Pyruvate + ubiquinol(7) (rxn38892; gapfilling)
L-Lactate + Ubiquinone-9 <=> Pyruvate + ubiquinol(9) (rxn38893; gapfilling)
L-Lactate + Ubidecarenone <=> Pyruvate + ubiquinol(10) (rxn38894; gapfilling)
L-Lactate + delta-Tocopherol <=> Pyruvate + 2 H+ + 2-Methyl-6-phytylquinol (rxn38895; gapfilling)
L-Lactate + gamma-Tocopherol <=> Pyruvate + 2 H+ + 2,3-Dimethyl-5-phytylquinol (rxn38896; gapfilling)
L-Lactate + Ubiquinone-6 => Pyruvate + QH2 (rxn38897; gapfilling)
Isopentenyldiphosphate + Solanesyl diphosphate => PPi + all-trans-Decaprenyl diphosphate (rxn38904; gapfilling)
Ornithine + 4-methylthio 2-oxobutyrate <=> L-Methionine + L-Glutamate5-semialdehyde (rxn38905; gapfilling)
Glyoxalate + Ornithine <=> Glycine + L-Glutamate5-semialdehyde (rxn38906; gapfilling)
Pyruvate + Ornithine <=> L-Alanine + L-Glutamate5-semialdehyde (rxn38907; gapfilling)
Ornithine + p-hydroxyphenylpyruvate <=> L-Tyrosine + L-Glutamate5-semialdehyde (rxn38908; gapfilling)
Glyoxalate + H+ => CO2 + Formaldehyde (rxn38911; gapfilling)
UDP-galactose + 1-(9Z-octadecenoyl)-2-hexadecanoyl-3-O-beta-D-galactosyl-sn-glycerol <=> UDP + 3 H+ + 1-18:2-2-16:0-digalactosyldiacylglycerol (rxn38912; gapfilling)
UDP-galactose + 1-(9Z-octadecenoyl)-2-hexadecanoyl-3-O-beta-D-galactosyl-sn-glycerol <=> UDP + 5 H+ + 1-18:3-2-16:0-digalactosyldiacylglycerol (rxn38913; gapfilling)
UDP-galactose + 1-(9Z-octadecenoyl)-2-hexadecanoyl-3-O-beta-D-galactosyl-sn-glycerol <=> UDP + 3 H+ + 1-16:0-2-18:2-digalactosyldiacylglycerol (rxn38914; gapfilling)
UDP-galactose + 1-(9Z-octadecenoyl)-2-hexadecanoyl-3-O-beta-D-galactosyl-sn-glycerol <=> UDP + 5 H+ + 1-16:0-2-18:3-digalactosyldiacylglycerol (rxn38915; gapfilling)
UDP-galactose + H+ + 1-(9Z-octadecenoyl)-2-(7Z-hexadecenoyl)-3-O-beta-D-galactosyl-sn-glycerol, <=> UDP + 1-18:1-2-16:0-digalactosyldiacylglycerol (rxn38916; gapfilling)
UDP-galactose + 1-(9Z-octadecenoyl)-2-(7Z-hexadecenoyl)-3-O-beta-D-galactosyl-sn-glycerol, <=> UDP + H+ + 1-18:2-2-16:0-digalactosyldiacylglycerol (rxn38917; gapfilling)
UDP-galactose + 1-(9Z-octadecenoyl)-2-(7Z-hexadecenoyl)-3-O-beta-D-galactosyl-sn-glycerol, <=> UDP + 3 H+ + 1-18:3-2-16:0-digalactosyldiacylglycerol (rxn38918; gapfilling)
UDP-galactose + 1-(9Z-octadecenoyl)-2-(7Z-hexadecenoyl)-3-O-beta-D-galactosyl-sn-glycerol, <=> UDP + H+ + 1-16:0-2-18:2-digalactosyldiacylglycerol (rxn38919; gapfilling)
UDP-galactose + 1-(9Z-octadecenoyl)-2-(7Z-hexadecenoyl)-3-O-beta-D-galactosyl-sn-glycerol, <=> UDP + 3 H+ + 1-16:0-2-18:3-digalactosyldiacylglycerol (rxn38920; gapfilling)
UDP-galactose + 5 H+ + 1-(9Z,12Z-octadecadienoyl)-2-(7Z,10Z-hexadecadienoyl)-3-O-beta-D-galactosyl-sn-glycerol => UDP + 1-18:1-2-16:0-digalactosyldiacylglycerol (rxn38921; gapfilling)
UDP-galactose + 3 H+ + 1-(9Z,12Z-octadecadienoyl)-2-(7Z,10Z-hexadecadienoyl)-3-O-beta-D-galactosyl-sn-glycerol <=> UDP + 1-18:2-2-16:0-digalactosyldiacylglycerol (rxn38922; gapfilling)
UDP-galactose + H+ + 1-(9Z,12Z-octadecadienoyl)-2-(7Z,10Z-hexadecadienoyl)-3-O-beta-D-galactosyl-sn-glycerol <=> UDP + 1-18:3-2-16:0-digalactosyldiacylglycerol (rxn38923; gapfilling)
UDP-galactose + 3 H+ + 1-(9Z,12Z-octadecadienoyl)-2-(7Z,10Z-hexadecadienoyl)-3-O-beta-D-galactosyl-sn-glycerol <=> UDP + 1-16:0-2-18:2-digalactosyldiacylglycerol (rxn38924; gapfilling)
UDP-galactose + H+ + 1-(9Z,12Z-octadecadienoyl)-2-(7Z,10Z-hexadecadienoyl)-3-O-beta-D-galactosyl-sn-glycerol <=> UDP + 1-16:0-2-18:3-digalactosyldiacylglycerol (rxn38925; gapfilling)
UDP-galactose + 9 H+ + 1-(9Z,12Z,15Z-octadecatrienoyl)-2-(7Z,10Z,13Z-hexadecatrienoyl)-3-O-beta-D-galactosyl-sn-glycerol => UDP + 1-18:1-2-16:0-digalactosyldiacylglycerol (rxn38926; gapfilling)
UDP-galactose + 7 H+ + 1-(9Z,12Z,15Z-octadecatrienoyl)-2-(7Z,10Z,13Z-hexadecatrienoyl)-3-O-beta-D-galactosyl-sn-glycerol => UDP + 1-18:2-2-16:0-digalactosyldiacylglycerol (rxn38927; gapfilling)
UDP-galactose + 5 H+ + 1-(9Z,12Z,15Z-octadecatrienoyl)-2-(7Z,10Z,13Z-hexadecatrienoyl)-3-O-beta-D-galactosyl-sn-glycerol => UDP + 1-18:3-2-16:0-digalactosyldiacylglycerol (rxn38928; gapfilling)
UDP-galactose + 7 H+ + 1-(9Z,12Z,15Z-octadecatrienoyl)-2-(7Z,10Z,13Z-hexadecatrienoyl)-3-O-beta-D-galactosyl-sn-glycerol => UDP + 1-16:0-2-18:2-digalactosyldiacylglycerol (rxn38929; gapfilling)
UDP-galactose + 5 H+ + 1-(9Z,12Z,15Z-octadecatrienoyl)-2-(7Z,10Z,13Z-hexadecatrienoyl)-3-O-beta-D-galactosyl-sn-glycerol => UDP + 1-16:0-2-18:3-digalactosyldiacylglycerol (rxn38930; gapfilling)
UDP-galactose + H+ + 1-(9Z,12Z-octadecadienoyl)-2-hexadecanoyl-3-O-beta-D-galactosyl-sn-glycerol <=> UDP + 1-18:1-2-16:0-digalactosyldiacylglycerol (rxn38931; gapfilling)
UDP-galactose + 1-(9Z,12Z-octadecadienoyl)-2-hexadecanoyl-3-O-beta-D-galactosyl-sn-glycerol <=> UDP + 3 H+ + 1-18:3-2-16:0-digalactosyldiacylglycerol (rxn38932; gapfilling)
UDP-galactose + 1-(9Z,12Z-octadecadienoyl)-2-hexadecanoyl-3-O-beta-D-galactosyl-sn-glycerol <=> UDP + H+ + 1-16:0-2-18:2-digalactosyldiacylglycerol (rxn38933; gapfilling)
UDP-galactose + 1-(9Z,12Z-octadecadienoyl)-2-hexadecanoyl-3-O-beta-D-galactosyl-sn-glycerol <=> UDP + 3 H+ + 1-16:0-2-18:3-digalactosyldiacylglycerol (rxn38934; gapfilling)
UDP-galactose + 3 H+ + 1-(9Z,12Z,15Z-octadecatrienoyl)-2-hexadecanoyl-3-O-beta-D-galactosyl-sn-glycerol <=> UDP + 1-18:1-2-16:0-digalactosyldiacylglycerol (rxn38935; gapfilling)
UDP-galactose + H+ + 1-(9Z,12Z,15Z-octadecatrienoyl)-2-hexadecanoyl-3-O-beta-D-galactosyl-sn-glycerol <=> UDP + 1-18:2-2-16:0-digalactosyldiacylglycerol (rxn38936; gapfilling)
UDP-galactose + H+ + 1-(9Z,12Z,15Z-octadecatrienoyl)-2-hexadecanoyl-3-O-beta-D-galactosyl-sn-glycerol <=> UDP + 1-16:0-2-18:2-digalactosyldiacylglycerol (rxn38937; gapfilling)
UDP-galactose + 1-(9Z,12Z,15Z-octadecatrienoyl)-2-hexadecanoyl-3-O-beta-D-galactosyl-sn-glycerol <=> UDP + H+ + 1-16:0-2-18:3-digalactosyldiacylglycerol (rxn38938; gapfilling)
UDP-galactose + 3 H+ + 1-(9Z,12Z-octadecadienoyl)-2-(7Z-hexadecenoyl)-3-O-beta-D-galactosyl-sn-glycerol <=> UDP + 1-18:1-2-16:0-digalactosyldiacylglycerol (rxn38939; gapfilling)
UDP-galactose + H+ + 1-(9Z,12Z-octadecadienoyl)-2-(7Z-hexadecenoyl)-3-O-beta-D-galactosyl-sn-glycerol <=> UDP + 1-18:2-2-16:0-digalactosyldiacylglycerol (rxn38940; gapfilling)
UDP-galactose + 1-(9Z,12Z-octadecadienoyl)-2-(7Z-hexadecenoyl)-3-O-beta-D-galactosyl-sn-glycerol <=> UDP + H+ + 1-18:3-2-16:0-digalactosyldiacylglycerol (rxn38941; gapfilling)
UDP-galactose + H+ + 1-(9Z,12Z-octadecadienoyl)-2-(7Z-hexadecenoyl)-3-O-beta-D-galactosyl-sn-glycerol <=> UDP + 1-16:0-2-18:2-digalactosyldiacylglycerol (rxn38942; gapfilling)
UDP-galactose + 1-(9Z,12Z-octadecadienoyl)-2-(7Z-hexadecenoyl)-3-O-beta-D-galactosyl-sn-glycerol <=> UDP + H+ + 1-16:0-2-18:3-digalactosyldiacylglycerol (rxn38943; gapfilling)
UDP-galactose + 5 H+ + 1-(9Z,12Z,15Z-octadecatrienoyl)-2-(7Z-hexadecenoyl)-3-O-beta-D-galactosyl-sn-glycerol => UDP + 1-18:1-2-16:0-digalactosyldiacylglycerol (rxn38944; gapfilling)
UDP-galactose + 3 H+ + 1-(9Z,12Z,15Z-octadecatrienoyl)-2-(7Z-hexadecenoyl)-3-O-beta-D-galactosyl-sn-glycerol <=> UDP + 1-18:2-2-16:0-digalactosyldiacylglycerol (rxn38945; gapfilling)
UDP-galactose + H+ + 1-(9Z,12Z,15Z-octadecatrienoyl)-2-(7Z-hexadecenoyl)-3-O-beta-D-galactosyl-sn-glycerol <=> UDP + 1-18:3-2-16:0-digalactosyldiacylglycerol (rxn38946; gapfilling)
UDP-galactose + 3 H+ + 1-(9Z,12Z,15Z-octadecatrienoyl)-2-(7Z-hexadecenoyl)-3-O-beta-D-galactosyl-sn-glycerol <=> UDP + 1-16:0-2-18:2-digalactosyldiacylglycerol (rxn38947; gapfilling)
UDP-galactose + H+ + 1-(9Z,12Z,15Z-octadecatrienoyl)-2-(7Z-hexadecenoyl)-3-O-beta-D-galactosyl-sn-glycerol <=> UDP + 1-16:0-2-18:3-digalactosyldiacylglycerol (rxn38948; gapfilling)
UDP-galactose + 3 H+ + 1-(9Z-octadecenoyl)-2-(7Z,10Z-hexadecadienoyl)-3-O-beta-D-galactosyl-sn-glycerol <=> UDP + 1-18:1-2-16:0-digalactosyldiacylglycerol (rxn38949; gapfilling)
UDP-galactose + H+ + 1-(9Z-octadecenoyl)-2-(7Z,10Z-hexadecadienoyl)-3-O-beta-D-galactosyl-sn-glycerol <=> UDP + 1-18:2-2-16:0-digalactosyldiacylglycerol (rxn38950; gapfilling)
UDP-galactose + 1-(9Z-octadecenoyl)-2-(7Z,10Z-hexadecadienoyl)-3-O-beta-D-galactosyl-sn-glycerol <=> UDP + H+ + 1-18:3-2-16:0-digalactosyldiacylglycerol (rxn38951; gapfilling)
UDP-galactose + H+ + 1-(9Z-octadecenoyl)-2-(7Z,10Z-hexadecadienoyl)-3-O-beta-D-galactosyl-sn-glycerol <=> UDP + 1-16:0-2-18:2-digalactosyldiacylglycerol (rxn38952; gapfilling)
UDP-galactose + 1-(9Z-octadecenoyl)-2-(7Z,10Z-hexadecadienoyl)-3-O-beta-D-galactosyl-sn-glycerol <=> UDP + H+ + 1-16:0-2-18:3-digalactosyldiacylglycerol (rxn38953; gapfilling)
UDP-galactose + 7 H+ + 1-(9Z,12Z,15Z-octadecatrienoyl)-2-(7Z,10Z-hexadecadienoyl)-3-O-beta-D-galactosyl-sn-glycerol => UDP + 1-18:1-2-16:0-digalactosyldiacylglycerol (rxn38954; gapfilling)
UDP-galactose + 5 H+ + 1-(9Z,12Z,15Z-octadecatrienoyl)-2-(7Z,10Z-hexadecadienoyl)-3-O-beta-D-galactosyl-sn-glycerol => UDP + 1-18:2-2-16:0-digalactosyldiacylglycerol (rxn38955; gapfilling)
UDP-galactose + 3 H+ + 1-(9Z,12Z,15Z-octadecatrienoyl)-2-(7Z,10Z-hexadecadienoyl)-3-O-beta-D-galactosyl-sn-glycerol <=> UDP + 1-18:3-2-16:0-digalactosyldiacylglycerol (rxn38956; gapfilling)
UDP-galactose + 5 H+ + 1-(9Z,12Z,15Z-octadecatrienoyl)-2-(7Z,10Z-hexadecadienoyl)-3-O-beta-D-galactosyl-sn-glycerol => UDP + 1-16:0-2-18:2-digalactosyldiacylglycerol (rxn38957; gapfilling)
UDP-galactose + 3 H+ + 1-(9Z,12Z,15Z-octadecatrienoyl)-2-(7Z,10Z-hexadecadienoyl)-3-O-beta-D-galactosyl-sn-glycerol <=> UDP + 1-16:0-2-18:3-digalactosyldiacylglycerol (rxn38958; gapfilling)
UDP-galactose + 5 H+ + 1-(9Z-octadecenoyl)-2-(7Z,10Z,13Z-hexadecatrienoyl)-3-O-beta-D-galactosyl-sn-glycerol => UDP + 1-18:1-2-16:0-digalactosyldiacylglycerol (rxn38959; gapfilling)
UDP-galactose + 3 H+ + 1-(9Z-octadecenoyl)-2-(7Z,10Z,13Z-hexadecatrienoyl)-3-O-beta-D-galactosyl-sn-glycerol <=> UDP + 1-18:2-2-16:0-digalactosyldiacylglycerol (rxn38960; gapfilling)
UDP-galactose + H+ + 1-(9Z-octadecenoyl)-2-(7Z,10Z,13Z-hexadecatrienoyl)-3-O-beta-D-galactosyl-sn-glycerol <=> UDP + 1-18:3-2-16:0-digalactosyldiacylglycerol (rxn38961; gapfilling)
UDP-galactose + 3 H+ + 1-(9Z-octadecenoyl)-2-(7Z,10Z,13Z-hexadecatrienoyl)-3-O-beta-D-galactosyl-sn-glycerol <=> UDP + 1-16:0-2-18:2-digalactosyldiacylglycerol (rxn38962; gapfilling)
UDP-galactose + H+ + 1-(9Z-octadecenoyl)-2-(7Z,10Z,13Z-hexadecatrienoyl)-3-O-beta-D-galactosyl-sn-glycerol <=> UDP + 1-16:0-2-18:3-digalactosyldiacylglycerol (rxn38963; gapfilling)
UDP-galactose + 7 H+ + 1-(9Z,12Z-octadecadienoyl)-2-(7Z,10Z,13Z-hexadecatrienoyl)-3-O-beta-D-galactosyl-sn-glycerol => UDP + 1-18:1-2-16:0-digalactosyldiacylglycerol (rxn38964; gapfilling)
UDP-galactose + 5 H+ + 1-(9Z,12Z-octadecadienoyl)-2-(7Z,10Z,13Z-hexadecatrienoyl)-3-O-beta-D-galactosyl-sn-glycerol => UDP + 1-18:2-2-16:0-digalactosyldiacylglycerol (rxn38965; gapfilling)
UDP-galactose + 3 H+ + 1-(9Z,12Z-octadecadienoyl)-2-(7Z,10Z,13Z-hexadecatrienoyl)-3-O-beta-D-galactosyl-sn-glycerol <=> UDP + 1-18:3-2-16:0-digalactosyldiacylglycerol (rxn38966; gapfilling)
UDP-galactose + 5 H+ + 1-(9Z,12Z-octadecadienoyl)-2-(7Z,10Z,13Z-hexadecatrienoyl)-3-O-beta-D-galactosyl-sn-glycerol => UDP + 1-16:0-2-18:2-digalactosyldiacylglycerol (rxn38967; gapfilling)
UDP-galactose + 3 H+ + 1-(9Z,12Z-octadecadienoyl)-2-(7Z,10Z,13Z-hexadecatrienoyl)-3-O-beta-D-galactosyl-sn-glycerol <=> UDP + 1-16:0-2-18:3-digalactosyldiacylglycerol (rxn38968; gapfilling)
ATP + CoA + 4 H+ + Linoleate => PPi + AMP + strcoa (rxn38975; gapfilling)
ATP + CoA + 6 H+ + Linolenate => PPi + AMP + strcoa (rxn38976; gapfilling)
ATP + CoA + 2 H+ + Oleate => PPi + AMP + strcoa (rxn38977; gapfilling)
2 H+ + Ubiquinone-8 <=> Ubiquinol-8 (rxn38983; gapfilling)
2 H+ + Ubiquinone-9 <=> ubiquinol(9) (rxn38984; gapfilling)
2 H+ + Ubidecarenone <=> ubiquinol(10) (rxn38985; gapfilling)
2 H+ + Ubiquinone-6 => QH2 (rxn38986; gapfilling)
2 H+ + Ubiquinone-8 => ubiquinol(8) (rxn38987; gapfilling)
Glycerol-3-phosphate + coenzyme-Q7 => Glycerone-phosphate + ubiquinol(7) (rxn38988; gapfilling)
Glycerol-3-phosphate + Ubiquinone-6 => Glycerone-phosphate + Ubiquinol-6 (rxn38990; gapfilling)
Succinate + Ubiquinone-6 => Fumarate + Ubiquinol-6 (rxn38995; gapfilling)
H2O + UDP-galactose => 2 H+ + Glucose-1-phosphate + UMP (rxn38996; gapfilling)
H2O + UDP-GLUCOSE => 2 H+ + Glucose-1-phosphate + UMP (rxn38997; gapfilling)
NADPH + 2'-Deoxymugineic acid => NADP + 3 H+ + 3''-Deamino-3''-oxonicotianamine (rxn38998; gapfilling)
NADH + 2'-Deoxymugineic acid => NAD + 3 H+ + 3''-Deamino-3''-oxonicotianamine (rxn38999; gapfilling)
S-Dihydroorotate + p-Benzosemiquinone => H+ + Orotate + Quinol (rxn39000; gapfilling)
O2 + 4 Catechol + Quinol => 2 H2O + H+ + 5 p-Benzosemiquinone (rxn39004; gapfilling)
2 NADH + p-Benzosemiquinone => 2 NAD + H+ + Quinol (rxn39005; gapfilling)
2 NADH + Ubiquinone-8 => 2 NAD + Ubiquinol-8 (rxn39006; gapfilling)
2 NADH + Ubiquinone-9 => 2 NAD + ubiquinol(9) (rxn39007; gapfilling)
2 NADH + Ubidecarenone => 2 NAD + ubiquinol(10) (rxn39008; gapfilling)
ubiquinol(10) + Oxidized-Ferroproteins <=> 2 H+ + Ubidecarenone + Reduced-Ferroproteins (rxn39009; gapfilling)
Glycerol-3-phosphate + p-Benzosemiquinone => H+ + Glycerone-phosphate + Quinol (rxn39010; gapfilling)
NADPH + Heptanal => NADP + 7 H+ + Phenylcarbinol (rxn39025; gapfilling)
NADH + Heptanal => NAD + 7 H+ + Phenylcarbinol (rxn39026; gapfilling)
H2O + alpha-D-Ribose 5-phosphate <=> Phosphate + D-Ribose (rxn39058; gapfilling)
NADPH + (2E)-Octadecenoyl-[acp] => NADP + Stearoyl-[acyl-carrier protein] (rxn39060; gapfilling)
H+ + 7 Isopentenyldiphosphate + Farnesyldiphosphate <=> 7 PPi + (E,E,E,E,E,E,E,Z,Z) Decaprenyl diphosphate (rxn39069; gapfilling)
1-4-Dihydroxy-2-naphthoate + Farnesylfarnesylgeraniol => CO2 + PPi + H+ + 2-Demethylmenaquinone 8 (rxn39094; gapfilling)
CPD-84 => 2 H+ + 2-Hydroxy-3-keto-5-methylthiopentenyl-1-phosphate (rxn39097; gapfilling)